EC 1.14.13.10: 2,6-dihydroxypyridine 3-monooxygenase (BRENDA)
Synonyms: 2,6-dihydroxypyridine hydroxylase, 2,6-dihydroxypyridine oxidase, 2,6-dihydroxypyridine-3-hydroxylase
KEGG pathways: Microbial metabolism in diverse environments; Nicotinate and nicotinamide metabolism
MetaCyc pathways: nicotine degradation I (pyridine pathway)

Protein:
- formerly Arthrobacter oxidans; Paenarthrobacter nicotinovorans [Baitsch 2001, Holmes 1972a, Holmes 1972b]
- A1SE94; Nocardioides sp., Nocardioides sp. JS614 / ATCC BAA-499 [Ganas 2008]
- dhpH (Q93NG3); Paenarthrobacter nicotinovorans [Ganas 2008, Treiber 2008]

Natural substrates and products:
- 2,6-dihydroxypyridine + NADH + O2 -> 2,3,6-trihydroxypyridine + NAD+ + H2O; Paenarthrobacter nicotinovorans [Baitsch 2001, Holmes 1972a, Holmes 1972b]

Substrates and products:
- 2-hydroxypyridine, 3-hydroxypyridine, 4-hydroxypyridine, 2,5-dihydroxypyridine, 2,6-dipicolinic acid, p-hydroxybenzoic acid, nicotinic acid and nicotine are no substrates for this enzyme; Paenarthrobacter nicotinovorans [Holmes 1972a]
- 2,6-dihydroxypyridine + NADH + electron acceptor -> 2,3,6-trihydroxypyridine + NAD+ + reduced electron acceptor (methylene blue and 2,6-dichlorophenol-indophenol can act as alternative electron acceptors); Paenarthrobacter nicotinovorans [Holmes 1972a]
- 2,6-dihydroxypyridine + NADH + O2 -> 2,3,6-trihydroxypyridine + NAD+ + H2O (product: product dimerizes spontaneously in the presence of oxygen to form a blue pigment); Paenarthrobacter nicotinovorans [Baitsch 2001]
- 2,6-dihydroxypyridine + NADH + O2 -> 2,3,6-trihydroxypyridine + NAD+ + H2O (product: pyridine ring cleavage follows in a second reaction); Paenarthrobacter nicotinovorans [Holmes 1972a]

Cofactors:
- FAD; Paenarthrobacter nicotinovorans [Holmes 1972a, Treiber 2008]
- FAD (2 mol FAD per dimer); Paenarthrobacter nicotinovorans [Baitsch 2001]
- NADH; Paenarthrobacter nicotinovorans [Holmes 1972a]
- NADH (no reaction with NADPH); Paenarthrobacter nicotinovorans [Baitsch 2001]
- NADPH (less effective than NADH); Paenarthrobacter nicotinovorans [Holmes 1972a]

Activators (+):
- CO (35% activation); Paenarthrobacter nicotinovorans [Holmes 1972a]
- EDTA (38% activation at 0.05 mM); Paenarthrobacter nicotinovorans [Holmes 1972a]
- KCN (18% activation at 0.5 mM); Paenarthrobacter nicotinovorans [Holmes 1972a]

Inhibitors (-):
- 2,3-dihydroxypyridine; Paenarthrobacter nicotinovorans [Treiber 2008]
- 2,3-dihydroxypyridine (100% inhibition at 0.1 mM, irreversible inhibitor); Paenarthrobacter nicotinovorans [Baitsch 2001]
- 2,6-dihydroxynicotinamide (55% inhibition at 0.1 mM, reversible inhibitor); Paenarthrobacter nicotinovorans [Baitsch 2001]
- 2,6-dimethoxypyridine; Paenarthrobacter nicotinovorans [Treiber 2008]
- 2,6-dimethoxypyridine (100% inhibition at 0.1 mM, irreversible inhibitor); Paenarthrobacter nicotinovorans [Baitsch 2001]
- 2-Hydroxypyridine (48% inhibition at 0.1 mM, reversible inhibitor); Paenarthrobacter nicotinovorans [Baitsch 2001]
- Cu2+ (50% inhibition at 0.017 mM); Paenarthrobacter nicotinovorans [Holmes 1972a]
- Hg2+ (50% inhibition at 0.005 mM); Paenarthrobacter nicotinovorans [Holmes 1972a]
- NaN3 (50% inhibition at 2 mM); Paenarthrobacter nicotinovorans [Holmes 1972a]
- p-chloromercuribenzoate (50% inhibition at 0.01 mM); Paenarthrobacter nicotinovorans [Holmes 1972a]
- resorcine (51% inhibition at 0.1 mM, reversible inhibitor); Paenarthrobacter nicotinovorans [Baitsch 2001]
- Zn2+ (50% inhibition at 0.7 mM); Paenarthrobacter nicotinovorans [Holmes 1972a]

KM:
- 0.0083 mM for 2,6-Dihydroxypyridine (pH 8, 20°C); Paenarthrobacter nicotinovorans [Baitsch 2001]

Specific activity:
- 2.16 µmol/min/mg; Paenarthrobacter nicotinovorans [Holmes 1972a]
- 90 µmol/min/mg; Paenarthrobacter nicotinovorans [Baitsch 2001]

Localisation:
- soluble; Paenarthrobacter nicotinovorans [Holmes 1972a]

Variants:
- C323S (mutation did not cause any relevant structural disturbance); Paenarthrobacter nicotinovorans [Treiber 2008]

Subunits:
- homodimer; Paenarthrobacter nicotinovorans [Baitsch 2001]
- homodimer (2 * 43400, crystal structure); Paenarthrobacter nicotinovorans [Treiber 2008]

Molecular weight:
- 113000 Da (gel filtration); Paenarthrobacter nicotinovorans [Treiber 2008]
- 43400 Da (2 * 43400, crystal structure); Paenarthrobacter nicotinovorans [Treiber 2008]
- 89000 Da (sucrose density gradient centrifugation); Paenarthrobacter nicotinovorans [Holmes 1972a]
- 90000 Da (gel filtration); Paenarthrobacter nicotinovorans [Baitsch 2001]

pH optimum:
- 8; Paenarthrobacter nicotinovorans [Baitsch 2001, Holmes 1972a]

Temperature optimum:
- 20 °C; Paenarthrobacter nicotinovorans [Baitsch 2001]
- 30 °C; Paenarthrobacter nicotinovorans [Holmes 1972a]

pH stability:
- 7 (most stable in 50 mM potassium phosphate buffer); Paenarthrobacter nicotinovorans [Holmes 1972a]

Thermal stability:
- 15 °C (30% loss of activity in 10 min); Paenarthrobacter nicotinovorans [Holmes 1972a]
- 30 °C (complete loss of activity in 10 min); Paenarthrobacter nicotinovorans [Holmes 1972a]
- 4 °C (stable); Paenarthrobacter nicotinovorans [Baitsch 2001]
- 52 °C (inactivation); Paenarthrobacter nicotinovorans [Baitsch 2001]

Stability:
- dialysis against 1.5 M guanidinium hydrochloride removes FAD, no renaturation possible; Paenarthrobacter nicotinovorans [Baitsch 2001]

Organic solvents:
- Acetone (complete loss of activity); Paenarthrobacter nicotinovorans [Holmes 1972a]
- Ethanol (stabilizes during preparative manipulations); Paenarthrobacter nicotinovorans [Holmes 1972a]
- Glycerol (stabilizes during preparative manipulations); Paenarthrobacter nicotinovorans [Holmes 1972a]

Cloning:
- expressed in Escherichia coli XL-1 blue; Paenarthrobacter nicotinovorans [Baitsch 2001]
- His-tag, expressed in Escherichia coli; Paenarthrobacter nicotinovorans [Treiber 2008]

Purification:
- partial; Paenarthrobacter nicotinovorans [Holmes 1972a]

Renaturation:
- after removal of FAD through precipitation with 50% (NH4)2SO4 at pH 2.0, incubation with 0.1 mM FAD leeds to 90% activity recovery; Paenarthrobacter nicotinovorans [Baitsch 2001]

Names used:
- 2,6-dihydroxypyridine hydroxylase; Paenarthrobacter nicotinovorans, Nocardioides sp. [Ganas 2008]
- 2,6-dihydroxypyridine-3-hydroxylase; Paenarthrobacter nicotinovorans [Treiber 2008]

References:
[Baitsch 2001] Baitsch, D.; Sandu, C.; Brandsch, R.; Igloi, G.L. Gene cluster on pAO1 of Arthrobacter nicotinovorans involved in degradation of the plant alkaloid nicotine: cloning, purification, and characterization of 2,6-dihydroxypyridine 3-hydroxylase (2001), J. Bacteriol., 183, 5262-5267.
[Holmes 1972a] Holmes, P.E.; Rittenberg, S.C. The bacterial oxidation of nicotine. VII. Partial purification and properties of 2,6-dihydroxypyridine oxidase (1972), J. Biol. Chem., 247, 7622-7627.
[Holmes 1972b] Holmes, P.E.; Rittenberg, S.C.; Knackmuss, H.J. The bacterial oxidation of nicotine. 8. Synthesis of 2,3,6-trihydroxypyridine and accumulation and partial characterization of the product of 2,6-dihydroxypyridine oxidation (1972), J. Biol. Chem., 247, 7628-7633.
[Ganas 2008] Ganas, P.; Sachelaru, P.; Mihasan, M.; Igloi, G.L.; Brandsch, R. Two closely related pathways of nicotine catabolism in Arthrobacter nicotinovorans and Nocardioides sp. strain JS614 (2008), Arch. Microbiol., 189, 511-517.
[Treiber 2008] Treiber, N.; Schulz, G. Structure of 2,6-dihydroxypyridine 3-hydroxylase from a nicotine-degrading pathway (2008), J. Mol. Biol., 379, 94-104.